enabled by apoc2 Drer
Organism: Danio rerio
Type: Gene Ontology causal activity model

Activities:
1. activity of apoc2 [mutant phenotype: PMID 32768193]
   is causally upstream of or within lipid metabolic process [mutant phenotype: PMID 32768193]

Gene products: apoc2